Organism: Homo sapiens

Complexes listed under this subunit:
1. [this subunit] x2 [PDB; PDB:2mea, PDB:4ml7, PDB:8qut, PDB:1qsw, PDB:1bb5, PDB:2mec, PDB:4i0c, PDB:1ip3]

Subunit: LYZ